UMP biosynthesis via salvage pathway in Escherichia coli (strain SE11)

Class: Pyrimidine metabolism

Sub-pathway: UMP from uracil
Step 1 of 1: Uracil phosphoribosyltransferase, gene upp (ECSE_2784), UniProt B6I570, EC 2.4.2.9
  UMP + diphosphate = 5-phospho-alpha-D-ribose 1-diphosphate + uracil [RHEA:13017]
  Cofactors: Mg(2+)
  Regulation: Allosterically activated by GTP.
  Evidence for the pathway: by sequence model
